MNXR106819: acetyl-CoA:L-leucine N-acetyltransferase

Reaction: acetyl-CoA (MNXM1104266) + L-leucine (MNXM1106761) = H(+) (MNXM1) + N-acetyl-L-leucine (MNXM4711) + CoA (MNXM727276)
Mass and charge balanced.
Compounds:
- acetyl-CoA (MNXM1104266; chebi:57288), C23H34N7O17P3S, charge -4, SMILES CC(=O)SCCNC(=O)CCNC(=O)[C@H](O)C(C)(C)COP(=O)([O-])OP(=O)([O-])OC[C@H]1O[C@@H](N2C=NC3=C2N=CN=C3N)[C@H](O)[C@@H]1OP(=O)([O-])[O-]
- L-leucine (MNXM1106761; chebi:57427), C6H13NO2, charge 0, SMILES CC(C)C[C@H]([NH3+])C(=O)[O-]
- H(+) (MNXM1; mnx:PROTON), H, charge 1, SMILES [H+]
- N-acetyl-L-leucine (MNXM4711; chebi:58270), C8H14NO3, charge -1, SMILES CC(=O)N[C@@H](CC(C)C)C(=O)[O-]
- CoA (MNXM727276; chebi:57287), C21H32N7O16P3S, charge -4, SMILES CC(C)(COP(=O)([O-])OP(=O)([O-])OC[C@H]1O[C@@H](N2C=NC3=C2N=CN=C3N)[C@H](O)[C@@H]1OP(=O)([O-])[O-])[C@@H](O)C(=O)NCCC(=O)NCCS
EC numbers: 2.3.1.66 (leucine N-acetyltransferase)

The same reaction in each source database:
- KEGG R01089 (acetyl-CoA:L-leucine N-acetyltransferase): Acetyl-CoA + L-Leucine <=> CoA + N-Acetyl-L-leucine
- MetaCyc LEUCINE-N-ACETYLTRANSFERASE-RXN: L-leucine + acetyl-CoA = H+ + N-acetyl-L-leucine + coenzyme A
- Rhea 20089: L-leucine + acetyl-CoA = N-acetyl-L-leucine + CoA + H(+)
- ModelSEED rxn00805 (Acetyl-CoA:L-leucine N-acetyltransferase; R01089; acetyl-CoA:L-leucine N-acetyltransferase; leucine N-acetyltransferase; leucine acetyltransferase): Acetyl-CoA + L-Leucine = CoA + H+ + N-Acetyl-L-leucine
